Raloxifene Hydrochloride
Oryzias latipes, Comparative Toxicogenomics Database, MeSH D020849

Effects on cell and tissue processes:
- Raloxifene Hydrochloride results in increased negative regulation of fertilization, in Ovum (PMID 33486801)
